Fibroblast growth factor-23 (FGF23) pathways
Physiological Actions of Fibroblast Growth Factor-23. Reinhold G. Erben. Front Endocrinol (Lausanne). 2018;9:267. PMC5985418, Figure 1

Physiological functions of fibroblast growth factor-23 (FGF23). FGF23 is mainly produced in bone cells, osteoblasts, and osteocytes. One of the main target organs of the hormone FGF23 is the kidney. In the kidney, FGF23 acts on proximal and distal convoluted renal tubules. Binding of blood-borne FGF23 to FGF receptor-1c (FGFR1c) requires the presence of the co-receptor αKlotho. In renal proximal tubules (PT), FGF23 inhibits phosphate (Pi) re-uptake and expression of 1α-hydroxylase (CYP27B1), the rate-limiting enzyme for vitamin D hormone (1α,25(OH)2D3) production. The FGF23-mediated suppression of 1α-hydroxylase transcription involves extracellular signal-regulated kinase-1 and 2 (ERK1/2) activation. However, the exact signaling pathway downstream of ERK1/2 is unknown. The inhibition of phosphate reabsorption in proximal renal tubules by FGF23 is mediated through activation of ERK1/2 and serum/glucocorticoid-regulated kinase-1 (SGK1), leading to phosphorylation of the scaffolding protein Na+/H+ exchange regulatory cofactor (NHERF)-1. NHERF-1 phosphorylation triggers internalization and degradation of the sodium-phosphate cotransporter NaPi-2a, so that less NaPi-2a is available in the apical membrane for phosphate uptake from urine. In distal convoluted tubules (DCT), FGF23 increases reabsorption of calcium and sodium by increasing the apical membrane abundance of the epithelial calcium channel transient receptor potential vanilloid-5 and of the sodium-chloride cotransporter NCC through a signaling cascade involving ERK1/2, SGK1, and with-no-lysine kinase-4 (WNK4). FGF23 locally produced by osteocytes is an auto-/paracrine inhibitor of bone mineralization by down-regulating tissue non-specific alkaline phosphatase (TNAP) transcription in a αKlotho-independent fashion via FGFR1- or FGFR3-mediated activation of ERK1/2. The signaling pathway downstream of ERK1/2, leading to suppression of TNAP transcription, is not known. TNAP is essential for normal mineralization of bone by cleaving the mineralization inhibitor pyrophosphate (PPi).

Possible Homo sapiens genes, matched automatically to the figure's text: FGF23, DCT, CYP27B1, SGK1, NHERF1, WNK4, FGFR1, FGFR3, TRPV5
